FYTTD1P1 (Homo sapiens): relations recorded in Comparative Toxicogenomics Database

FYTTD1P1 is affected by aflatoxin B1 [PMID 32234424]; aristolochic acid A [PMID 33212167]; benzo[a]pyrene [PMID 32234424].